CDK16
Organism: Homo sapiens
Identifier: Q00536
Protein name: Cyclin-dependent kinase 16

Regulation collected from pathway and interaction resources:
1. PRKACA (cAMP-dependent protein kinase catalytic subunit alpha) inhibits CDK16 [HPRD, HPRD-phos, Kinexus, PhosphoPoint, PhosphoSite, SIGNOR, iPTMnet, phosphoELM; PMID 12154078, 17322306, 18212344, 18669648, 18691976, 18767875, 19651622, 20068231, 22184064, 22798068, 26305884]
2. CDK16 (Cyclin-dependent kinase 16) acts on CDK16 [HINT, HPRD, HPRD-phos, iPTMnet; PMID 28057719, 17192257, 18212344, 18669648, 18691976, 19413330]
3. CDK5 (Cyclin-dependent kinase 5) activates CDK16 [HINT, HPRD, HPRD-phos, PhosphoPoint, PhosphoSite, REACH, SIGNOR, Sparser, iPTMnet, phosphoELM; PMID 12084709, 32707033, 18691976, 21335063]
4. CCNY+CDK16 complex activates CDK16 [SIGNOR; PMID 30992425, 32723157]
5. CDK2 (Cyclin-dependent kinase 2) acts on CDK16 [HINT, HPRD, PhosphoSite, iPTMnet, phosphoELM; PMID 26496610, 33961781]
6. CDK1 (Cyclin-dependent kinase 1) acts on CDK16 [HPRD, NetworKIN, PhosphoSite, phosphoELM; PMID 17570479]
7. CDK17 (Cyclin-dependent kinase 17) acts on CDK16 [HPRD, IntAct, PhosphoSite, phosphoELM; PMID 33961781]
8. Signalling regulators without a cited paper, each activates CDK16: ARAF [PhosphoNetworks, Wang]; CAMKK2 [Wang]
9. Signalling regulators without a cited paper, each acts on CDK16: BRSK2 [PhosphoSite, iPTMnet]; CDK10, CDK11B, CDK12, CDK13, CDK18, CDK19, CDK20, CDK3, CDK4, CDK6, CDK7, CDK8, CDK9, PRKX, PRKY [HPRD, PhosphoSite, phosphoELM]
10. hsa-miR-324-5p targets the mRNA of CDK16 [miRTarBase; PMID 35273726]
11. hsa-miR-33a-5p targets the mRNA of CDK16 [miRTarBase; PMID 27073545]
12. Phosphorylation at Ser12 by PRKACA [HPRD, KEA, PhosphoSite; PMID 12154078, 18691976]; BRSK2 [PhosphoSite]
13. Phosphorylation at Ser18 by PRKACA [HPRD; PMID 12154078, 18691976]
14. Phosphorylation at Ser86 by PRKACA [HPRD, PhosphoSite, phosphoELM]; PRKX [HPRD, PhosphoSite, phosphoELM]; PRKY [HPRD, PhosphoSite, phosphoELM]
15. Phosphorylation at Ser95 by CDK5 [HPRD, KEA, REACH, Sparser; PMID 12084709, 18691976, 21335063]
16. Phosphorylation at Ser101 by CDK5 [HPRD; PMID 12084709, 18691976]
17. Phosphorylation at Ser110 by PRKACA [HPRD, KEA, PhosphoSite; PMID 12154078, 18691976, 19651622, 20068231]
18. Phosphorylation at Ser116 by PRKACA [HPRD; PMID 12154078, 18691976, 19651622, 20068231]
19. Phosphorylation at Ser119 by PRKACA [HPRD, KEA, PhosphoSite; PMID 17322306, 18212344, 18691976, 19651622, 20068231, 12154078]
20. Phosphorylation at Ser125 by PRKACA [HPRD; PMID 17322306, 18212344, 18691976, 19651622, 20068231]
21. Phosphorylation at Ser138 by CDK16 [HPRD, KEA; PMID 17192257, 18212344, 18669648, 18691976, 19413330]; CDK2 [PhosphoSite]
22. Phosphorylation at Ser144 by CDK16 [HPRD; PMID 17192257, 18212344, 18669648, 18691976, 19413330]
23. Phosphorylation at Ser153 by PRKACA [HPRD, KEA, PhosphoSite, SIGNOR; PMID 17322306, 18212344, 18669648, 18691976, 18767875, 19651622, 20068231, 12154078, 22184064]
24. Phosphorylation at Ser159 by PRKACA [HPRD; PMID 17322306, 18212344, 18669648, 18691976, 18767875, 19651622, 20068231]
25. Phosphorylation at Ser169 by CDK16 [HPRD, PhosphoSite, phosphoELM]; CDK5 [HPRD, PhosphoSite, phosphoELM]; CDK2 [HPRD, PhosphoSite, phosphoELM]; CDK1 [HPRD, PhosphoSite, phosphoELM]; CDK3 [HPRD, PhosphoSite, phosphoELM]; CDK10 [HPRD, PhosphoSite, phosphoELM]; CDK4 [HPRD, PhosphoSite, phosphoELM]; CDK6 [HPRD, PhosphoSite, phosphoELM]; CDK7 [HPRD, PhosphoSite, phosphoELM]; CDK8 [HPRD, PhosphoSite, phosphoELM]; CDK19 [HPRD, PhosphoSite, phosphoELM]; CDK11B [HPRD, PhosphoSite, phosphoELM]; CDK9 [HPRD, PhosphoSite, phosphoELM]; CDK13 [HPRD, PhosphoSite, phosphoELM]; CDK12 [HPRD, PhosphoSite, phosphoELM]; CDK17 [HPRD, PhosphoSite, phosphoELM]; CDK18 [HPRD, PhosphoSite, phosphoELM]; CDK20 [HPRD, PhosphoSite, phosphoELM]
26. Phosphorylation at Ser184 by PRKACA [HPRD, PhosphoSite, phosphoELM]; PRKX [HPRD, PhosphoSite, phosphoELM]; PRKY [HPRD, PhosphoSite, phosphoELM]
27. Phosphorylation at Ser193 by PRKACA [HPRD, PhosphoSite, phosphoELM]; PRKX [HPRD, PhosphoSite, phosphoELM]; PRKY [HPRD, PhosphoSite, phosphoELM]
28. Phosphorylation at Ser212 by CDK16 [HPRD, PhosphoSite, phosphoELM]; CDK2 [HPRD, PhosphoSite, phosphoELM]
29. Phosphorylation at Ser227 by PRKACA [HPRD, PhosphoSite, phosphoELM]; PRKX [HPRD, PhosphoSite, phosphoELM]; PRKY [HPRD, PhosphoSite, phosphoELM]
30. Phosphorylation at Ser336 by CDK16 [SIGNOR; PMID 32723157]; CCNY [SIGNOR; PMID 32723157]
31. Binding partners, no direction known: BRCA1 [HINT, Lit-BM-17; PMID 25184681, 33961781, 9738006, 22990118, 26186194]; CCNYL1 [HINT, IntAct, Lit-BM-17; PMID 22184064, 25852190, 26496610, 32707033, 33961781, 26186194]

Intercellular roles and location: intracellular, plasma membrane, receptor